Ligand: ML204
Type: synthetic organic

Targets:
1. TRPC4 [Trpc4] (channel blocker, inhibition; pIC50 5.5; mouse; PMID 21795696)
2. TRPC4 [TRPC4] (channel blocker, non-selective; pIC50 5.5; human; PMID 21795696)
3. TRPC5 [TRPC5] (channel blocker, non-selective; pIC50 5.0; human; PMID 21795696)